Curated chemical-gene interactions, Comparative Toxicogenomics Database
Organism: organism not stated

Interactions in context:
- the compound binds to and results in increased activity of HCAR2 protein (PMID 15929991)
- the compound binds to and results in increased activity of HCAR3 protein (PMID 15929991)

Compound: acifran (MeSH C036804)
